# Leu_leader - Enterobacteriales

Organism: Enterobacteriales
Source: RegPrecise 3
Regulator type: RNA regulatory element
Genomes: Salmonella typhimurium LT2 (4 genes); Yersinia pestis KIM (5 genes); Erwinia carotovora subsp. atroseptica SCRI1043 (4 genes); Photorhabdus luminescens subsp. laumondii TTO1 (4 genes); Klebsiella pneumoniae subsp. pneumoniae MGH 78578 (4 genes); Citrobacter koseri ATCC BAA-895 (4 genes); Serratia proteamaculans 568 (4 genes); Enterobacter sp. 638 (4 genes); Edwardsiella tarda EIB202 (4 genes); Escherichia coli str. K-12 substr. MG1655 (4 genes); Proteus mirabilis HI4320 (4 genes); Erwinia amylovora ATCC 49946 (4 genes)

Regulated gene orthologs, most conserved first:
- leuA (2-isopropylmalate synthase (EC 2.3.3.13)): 12 of 12 genomes (STM0113, y3645, ECA3831, plu3673, KPN_00080, CKO_03304, Spro_0745, Ent638_0622, ETAE_0621, b0074, PMI2084, EAM_0683)
- leuB (3-isopropylmalate dehydrogenase (EC 1.1.1.85)): 12 of 12 genomes (STM0112, y3646, ECA3832, plu3674, KPN_00079, CKO_03305, Spro_0744, Ent638_0621, ETAE_0620, b0073, PMI2085, EAM_0682)
- leuC (3-isopropylmalate dehydratase large subunit (EC 4.2.1.33)): 12 of 12 genomes (STM0111, y3647, ECA3833, plu3675, KPN_00078, CKO_03306, Spro_0743, Ent638_0620, ETAE_0619, b0072, PMI2086, EAM_0681)
- leuD (3-isopropylmalate dehydratase small subunit (EC 4.2.1.33)): 12 of 12 genomes (STM0110, y3648, ECA3834, plu3676, KPN_00077, CKO_03307, Spro_0742, Ent638_0619, ETAE_0618, b0071, PMI2087, EAM_0680)

Biological process: Branched-chain amino acid biosynthesis
Regulator family: RF00512
